Organism: Homo sapiens
EC: 2.8.2.5

Function:
Catalyzes the transfer of sulfate to position 4 of the N-acetylgalactosamine (GalNAc) residue of chondroitin. Chondroitin sulfate constitutes the predominant proteoglycan present in cartilage and is distributed on the surfaces of many cells and extracellular matrices. Can also sulfate Gal residues in desulfated dermatan sulfate. Preferentially sulfates in GlcA->GalNAc unit than in IdoA->GalNAc unit. Does not form 4, 6-di-O-sulfated GalNAc when chondroitin sulfate C is used as an acceptor.

Reactions catalysed:
Phosphoadenosine phosphosulfate + Chondroitin => Adenosine 3',5'-diphosphate + Chondroitin 4-sulfate

Enzyme or complex: Carbohydrate sulfotransferase 11 (CHST11, UniProt Q9NPF2)